MNXR177186: thiocarboxylated molybdopterin synthase:cyclic pyranopterin monophosphate sulfurtransferase

Reaction: precursor Z hydrate (MNXM1103916) + 2 a thiocarboxylated [small subunit of molybdopterin synthase] (MNXM13032) + H2O (WATER) = 2 MPT-Synthases (MNXM12289) + Molybdopterin (MNXM1365591)
Not balanced or not checked.
Compounds:
- precursor Z hydrate (MNXM1103916; chebi:60210), C10H14N5O8P, charge 0, SMILES NC1=NC2=C(N[C@@H]3[C@H](N2)O[C@@H]2COP(=O)(O)O[C@@H]2C3(O)O)C(=O)N1
- a thiocarboxylated [small subunit of molybdopterin synthase] (MNXM13032; metacycM:Thiocarboxylated-MPT-synthases), C4H7N2O2S*, charge 0, SMILES [*]NCC(=O)NCC(=O)S
- H2O (WATER; mnx:WATER), H2O, charge 0, SMILES [H]O[H]
- MPT-Synthases (MNXM12289; seedM:cpd27484)
- Molybdopterin (MNXM1365591; seedM:cpd03520), C10H11N5O6PS2, charge -3, SMILES NC1=NC(=O)C2=C(N1)N[C@@H]1O[C@H](COP(=O)([O-])[O-])C(=S)C([S-])[C@@H]1N2
EC numbers: 2.8.1.12 (molybdopterin synthase)

The same reaction in each source database:
- ModelSEED rxn24830 (thiocarboxylated molybdopterin synthase:cyclic pyranopterin monophosphate sulfurtransferase; MPT synthase; RXN-8342.c; molybdopterin synthase): H2O + Precursor Z + 2 Thiocarboxylated-MPT-synthases = Molybdopterin + 2 MPT-Synthases
